Pathway figure: Regulation of Wnt/Beta-catenin/c-Myc signaling pathway
Paper: Emerging Roles of C-Myc in Cancer Stem Cell-Related Signaling and Resistance to Cancer Chemotherapy: A Potential Therapeutic Target Against Colorectal Cancer. Mohamed Elbadawy, et al. Int J Mol Sci. 2019 May;20(9):2340. PMC6539579, F3
Possible Homo sapiens genes, matched automatically to the figure's text: APC, CTNNB1, TCF4, CCND1

Caption: Regulation of Wnt/β-catenin/c-Myc signaling pathway. Mutation of adenomatous polyposis coli (APC) triggers Wnt signaling, which in turn increases the cytoplasmic level of free β-catenin migrating to the nucleus. In the nucleus, β-catenin activates transcriptional genes such as c-Myc and cyclin D1 through activation of transcription factor (TCF)4, which leads to the promotion of cell proliferation and tumorigenesis.
